Pathway figure: Regulation and Modification of GSDMD Signaling in Diseases
Paper: The Regulation and Modification of GSDMD Signaling in Diseases. Zihao Li, et al. Front Immunol. 2022;13:893912. PMC9237231, F3
Possible Mus musculus genes, matched automatically to the figure's text: Prol1, Proc, Tlr4

Caption: The regulation of GSDMD activation, pore forming and repair. (A) Canonical inflammasome pathway-mediated GSDMD activation in pyroptosis. (1) Canonical inflammasome pathway was activated upon recognition of exogenous and endogenous PAMPs, as well as DAMPs by PRRs. These PRRs recruit ASC and pro–caspase-1 via the interaction of PYD/CARD and further assemble these components together called inflammasome to generate activated caspase-1. Activated caspase-1 cleaved the full-length GSDMD and liberated the GSDMD-NT to insert into membrane and formed the pyroptotic pores. On the other hand, it can cleave pro–IL-1β/IL-18 into mature IL-1β/IL-18 and then release out of the cell together with cell content through GSDMD-pores to induce pyroptosis. (2) In addition to common PRRs, CARD8 can also act as a PRR to mediate the inflammatory process. HIV can be recognized by CARD8, causing pyroptosis. (3) 3Ca2+ influx can trigger the formation of ESCRT complex and initiate the membrane repair process. (B) Non-canonical inflammasome pathway-mediated GSDMD activation in pyroptosis. The activation of caspase-11 (in human) or caspase-4/5 (in murine) via lipopolysaccharide (LPS) produced by Gram-negative bacteria. These active caspases have the capacity to cleave GSDMD to GSDMD-NT and form membrane pores. Potassium efflux through membrane pores and further results in the assembly of NLRP3 inflammasomes. Similarly, whereas the active caspase-1 causes the maturation of IL-1β, these mature cytokines were released out of cell via the pyroptotic pores punched by oligomerized GSDMD-NT complex. (C) Other pathway-mediated GSDMD activation in pyroptosis and non-lytic function of GSDMD. (1) YopJ of Yersinia, TNF, or ligands of TLR3/TLR4 inhibit the inhibitory effect of TAK1. The elimination of the inhibitory effect of TAK1 leads to the activation of NLRP3 inflammasome and subsequently forms the active caspase-1 to cleave pro–IL-1β to IL-1β. The relief of TAK1 also induces the assembly of complex IIb (also called Ripoptosome), which contains RIPK1, FADD, and caspase-8. Active caspase-8 cleaves GSDMD into GSDMD-NT to form membrane pores which can release IL-1β. (2) In aging neutrophils, ELANE, produced from fractured granule membrane, induces the cleavage of GSDMD and further GSDMD-NT insert the membrane to form pores.
